Schematic diagram illustrating the main mechanisms implicated in the sensitization of D1R associated with LID
Signal transduction in l-DOPA-induced dyskinesia: from receptor sensitization to abnormal gene expression. Giada Spigolon, et al. J Neural Transm (Vienna). 2018;125(8):1171-1186. PMC6060907, F1

Schematic diagram illustrating the main mechanisms implicated in the sensitization of D1R associated with LID. In PD, the loss of dopamine input to the striatum increases the expression of the Gαolf protein and adenylyl cyclase type 5 (AC5). This change enhances the ability of D1R, which are expressed in the striatal projection neurons of the direct pathway (dSPN), to stimulate the synthesis of cAMP, a primary mediator of dopamine transmission. The increases in Gαolf protein and AC5 are paralleled by reduced expression of the G-protein-coupled receptor kinase 6 (GRK6), which decreases D1R phosphorylation, β-arrestin binding and receptor internalization. Dopamine depletion is also accompanied by increased expression of β-arrestin, which may counteract D1R sensitization. However, this effect is reversed by administration of l-DOPA. In contrast, overexpression of AC5 and, at least in part, Gαolf protein, as well as downregulation of GRK6, persists in dSPN even following administration of l-DOPA. Importantly, treatment with l-DOPA increases the levels of the postsynaptic density 95 (PSD-95) and dopamine D3 receptors (D3R). This further reinforces D1R-mediated transmission, leading to activation of the cAMP/PKA/DARPP-32, ERK and mTORC1 signaling cascades. The importance of these mechanisms is underscored by several studies, indicating that overexpression of GRK6 and β-arrestin, or downregulation of AC5 and PSD-95, decrease dyskinesia. In line with these findings, and further supporting the crucial role played by receptor sensitization in LID, this condition is also reduced by overexpression of the regulator of G-protein signaling 9-2 (RGS9-2), or by combining the administration of l-DOPA with D3R antagonists

Automatic matches of the figure's words to Homo sapiens gene names (unchecked): DRD1, TBX1, TMTC1, OGN, GRK6, ADCY5, PPP1R1B, PRKAR1A, PRKAR1B, PRKAR2A, PRKAR2B, PRKACA, PRKACB, PRKACG, EPHB2, MAPK1, MAPK3, MTOR, RPTOR, FGF9
